SynGO synapse annotation of Rpl34
Organism: Mus musculus
Type: Gene Ontology causal activity model
Rationale: Table S1 row 1494. Experimental description: Human and mouse cortical tissue
Gene products: Rpl34

Annotated activities:
1. activity of Rpl34 [cell fractionation, mass spectrometry: PMID 23071613]
   occurs in: synapse (part of cerebral cortex) [PMID 23071613]